Causal activity model. Organism: Homo sapiens.

1. pattern recognition receptor activity, enabled by DHX16 [direct assay: PMID 35263596]
   occurs in: cytoplasm [PMID 35263596]
   part of: antiviral innate immune response [PMID 35263596]
   directly positively regulates (+) step 3 (DHX16 ubiquitin binding) [direct assay: PMID 35263596]
2. ubiquitin protein ligase activity, enabled by TRIM6 [direct assay: PMID 35263596]
   occurs in: cytoplasm [PMID 35263596]
   part of: free ubiquitin chain polymerization (part of antiviral innate immune response) [PMID 35263596]
   directly positively regulates (+) step 3 (DHX16 ubiquitin binding) [direct assay: PMID 35263596]
3. ubiquitin binding, enabled by DHX16 [direct assay: PMID 35263596]
   occurs in: cytoplasm [PMID 35263596]
   part of: antiviral innate immune response [PMID 35263596]
   directly positively regulates (+) step 4 (DHX16 molecular adaptor activity) [direct assay: PMID 35263596]
4. molecular adaptor activity, enabled by DHX16 [direct assay: PMID 35263596]
   input: RIGI [PMID 35263596]
   occurs in: cytoplasm [PMID 35263596]
   part of: antiviral innate immune response [PMID 35263596]
   directly positively regulates (+) step 5 (RIGI pattern recognition receptor activity) [direct assay: PMID 35263596]
5. pattern recognition receptor activity, enabled by RIGI [direct assay: PMID 35263596]
   occurs in: cytoplasm [PMID 21102435]
   part of: antiviral innate immune response [PMID 28469175]

Gene products: DHX16, RIGI, TRIM6

Model: DHX16-mediated viral RNA recognition and activation of RIGI (Human)